MNXR169089: reaction in the MetaNetX namespace

Reaction: uridine(1369) in 16S rRNA (MNXM1090387) + S-adenosyl-L-methionine (MNXM1363767) = 2'-O-methyluridine(1369) in 16S rRNA (MNXM1090388) + S-adenosyl-L-homocysteine (MNXM1102167)
Not balanced or not checked.

The same reaction in each source database:
- Rhea 47764: uridine(1369) in 16S rRNA + S-adenosyl-L-methionine = 2'-O-methyluridine(1369) in 16S rRNA + S-adenosyl-L-homocysteine + H(+)
